Hspb7 (MGI:MGI:1352494)
GO-CAM causal activity model. Organism: Mus musculus.

Annotated activities:
- Hspb7 has filamin binding [direct assay: PMID 10593960]
Other statements:
- Hspb7 (located in actin cytoskeleton) [physical interaction: PMID 10593960]
- Hspb7 (located in mitochondrion) [high throughput direct assay: PMID 18614015]